long-chain fatty acid ethyl ester (Homo sapiens): relations recorded in HumanCyc
Pathway Commons derived these pairs by rule from the database's reactions. Any PMIDs belong to those reactions, and may not test the pair.

long-chain fatty acid ethyl ester is produced from ethanol; long-chain fatty acyl-CoA.